Structural and mechanistic insights into the divergence of pterin deaminase and sepiapterin deaminase
Structural and mechanistic insights into the divergence of pterin deaminase and sepiapterin deaminase. Nivetha Shanmuganathan, et al. Appl Microbiol Biotechnol. 2026 Apr 16;110(1). PMC13197243, F4

Metabolic pathway of Tetrahydrobiopterin (BH4) biosynthesis (Denovo and salvage pathway) (SR- Sepiapterin reductase, DHFR- dihydrofolate reductase, GTP- Guanosine triphosphate, GTPCH I -GTP cyclohydrolase I, PTPS- 6- pyruvoyltetrahydropterin synthase, NADPH- Nicotinamide Adenine Dihydrogen Phosphate)
